Pathway figure: DEGs in growth-related pathways
Paper: Identification of key genes related to growth of largemouth bass (Micropterus salmoides) based on comprehensive transcriptome analysis. Dayan Hu, et al. Front Mol Biosci. 2024;11(NA). PMC11670207, F7
Text mining of the figure suggests these Homo sapiens genes: JAK1, STAT3, MTOR, MKNK1, PCK1, PCK2, SOS2, RRAS2, GRB2, PIK3R1, PIK3CD, IKBKB, FOXO3B

Caption: Schematic representation of DEGs in growth-related pathways. Red and blue colors indicate upregulation and downregulation of DEGs, respectively
